OPI10 (SGD:S000005392)
Organism: Saccharomyces cerevisiae S288C
Type: Gene Ontology causal activity model

Annotated activities:
- OPI10 has no recorded molecular function [GO_REF:0000015]
- OPI10 acts in inositol metabolic process [PMID 16582425]
Other statements:
- OPI10 (located in cytoplasm) [PMID 14562095]
- OPI10 (located in nucleus) [PMID 14562095]